LRRC58 (Homo sapiens): relations recorded in Comparative Toxicogenomics Database
This database curates links between chemicals and genes. Its gene-to-gene pairs are inferred by rule, often only because both genes are linked to the same chemical, so the cited papers may not show a direct effect.

LRRC58 is affected by 17beta-estradiol [PMID 23019147]; 5-aza-2'-deoxycytidine [PMID 23300844]; Arsenic [PMID 25304211]; CGP 52608 [PMID 28238834]; Lactic Acid [PMID 30851411]; MeIQx [PMID 20816883]; N(alpha)-methyl-L-tryptophan [PMID 31054353]; acrolein [PMID 32699268]; all-trans-retinoic acid [PMID 33167477]; alpha-pinene [PMID 32699268]; aristolochic acid A [PMID 33212167]; benzo[a]pyrene [PMID 20106945, 31255691]; bisphenol A [PMID 29097150, 33670352]; cadmium atom [PMID 35301059]; calcitriol [PMID 16002434]; cisplatin [PMID 23300844, 27392435]; crotonaldehyde [PMID 20471460]; dibenzo[a,l]pyrene [PMID 31255691]; geldanamycin [PMID 26705709]; ozone [PMID 32699268]; perfluorooctane-1-sulfonic acid [PMID 27153767]; sunitinib [PMID 31533062]; temozolomide [PMID 31758290]; trichostatin A [PMID 15901671, 24935251]; urethane [PMID 28818685].
LRRC58 is affected by valproic acid [PMID 15901671, 24935251]; volatile organic compound [PMID 32699268].
LRRC58 is in a complex with RORA.